Bisecurin I
Homo sapiens, Comparative Toxicogenomics Database, MeSH C018467

Bisecurin I results in increased expression of protein:
- SERPINA1 (PMID 4058912)
